Oligosaccharide-With-4-deoxy-D-gluc (cpd27722) in ModelSEED biochemistry

formula C6H6O6R, charge -1; SMILES *O[C@H]1OC(C(=O)[O-])=C[C@H](O)[C@H]1O

MetaCyc Oligosaccharide-With-4-deoxy-D-gluc

Formed in:
- HEPARIN <=> Oligosaccharide-With-4-deoxy-D-gluc (rxn18954, EC 4.2.2.7)
- 2 H+ + ALGINATE <=> H2O + Oligosaccharide-With-4-deoxy-D-gluc (rxn23332, EC 4.2.2.3)
Consumed in:
- H2O + Oligosaccharide-With-4-deoxy-D-gluc <=> 5-Dehydro-4-deoxy-D-glucuronate (rxn23333)